Pathway figure: The Rip1/PdtaS/PdtaR signaling circuit and its response to copper and nitric oxide
Paper: Integrated sensing of host stresses by inhibition of a cytoplasmic two-component system controls M. tuberculosis acute lung infection. John A Buglino, et al. eLife. 2021;10:e65351. PMC8131098, F7

Caption: NO and copper resistance is mediated by cell surface and cytoplasmic convergent signals that inactivate PdtaS/PdtaR. In basal conditions, PdtaS/R is constitutively active, and that activity holds virulence genes, including chalkophore biosynthesis, inactive. NO or copper directly inhibit PdtaS activity through direct sensing by PdtaS N-terminal GAF domain. NO shutoff of PdtaS kinase activity requires C53 and 57, whereas Cu shutoff requires C53 with the role of C57 unknown. Sensing of NO at the cell surface contributes a second signal to relief of PdtaS/R by inducing Rip1-dependent expression of a hairpin containing small RNA at the 5′ end of the PPE1 gene (PPE1-5′), which binds directly to the ANTAR domain containing PdtaR. These signals relieve PdtaS/R repression of virulence gene expression, including chalkophore biosynthesis, to activate NO resistance. Although our data clearly implicates the upstream Rip1/PdtaS/PdtaR cascade in Cu resistance, the downstream targets that mediate Cu resistance are not known (indicated by ?). Despite the high Cu affinity of the isonitriles produced by the nrp locus, these molecules are involved in the NO resistance arm of the pathway rather than Cu. Figure constructed with BioRender.
